Quetiapine Fumarate
Mus musculus, Comparative Toxicogenomics Database, MeSH D000069348

Quetiapine Fumarate results in increased expression of protein:
- Cnr2, Ripk1, Ripk3 (PMID 31220554)

Quetiapine Fumarate results in decreased expression of protein:
- Cnr1 (PMID 31220554)

Quetiapine Fumarate results in decreased metabolism of protein:
- Map1lc3b (PMID 31220554)

Interactions in context:
- Quetiapine Fumarate inhibits the reaction [Cuprizone results in decreased activity of MBP protein] (PMID 18938062)
- 1,1-dimethylbutyl-1-deoxy-Delta(9)-THC inhibits the reaction [Quetiapine Fumarate affects the localization of MLKL protein] (PMID 31220554)
- 1,1-dimethylbutyl-1-deoxy-Delta(9)-THC inhibits the reaction [Quetiapine Fumarate results in increased expression of and results in increased phosphorylation of MLKL protein] (PMID 31220554)
- AM 1241 inhibits the reaction [Quetiapine Fumarate affects the localization of MLKL protein] (PMID 31220554)
- AM 1241 inhibits the reaction [Quetiapine Fumarate results in increased expression of and results in increased phosphorylation of MLKL protein] (PMID 31220554)
- AM 281 inhibits the reaction [Quetiapine Fumarate affects the localization of MLKL protein] (PMID 31220554)
- AM 281 inhibits the reaction [Quetiapine Fumarate results in increased phosphorylation of MLKL protein] (PMID 31220554)
- Quetiapine Fumarate results in increased expression of and affects the localization of MLKL protein (PMID 31220554)
- Quetiapine Fumarate results in increased expression of and results in increased phosphorylation of MLKL protein (PMID 31220554)
- Rimonabant inhibits the reaction [Quetiapine Fumarate affects the localization of MLKL protein] (PMID 31220554)
- Rimonabant inhibits the reaction [Quetiapine Fumarate results in increased expression of and results in increased phosphorylation of MLKL protein] (PMID 31220554)
- AM 281 inhibits the reaction [Quetiapine Fumarate results in increased expression of RIPK1 protein] (PMID 31220554)
- Rimonabant inhibits the reaction [Quetiapine Fumarate results in increased expression of RIPK1 protein] (PMID 31220554)
- Rimonabant inhibits the reaction [Quetiapine Fumarate results in increased expression of RIPK3 protein] (PMID 31220554)
- Quetiapine Fumarate inhibits the reaction [Cuprizone results in decreased activity of SOD1 protein] (PMID 18938062)

Effects on cell and tissue processes:
- Quetiapine Fumarate results in decreased cellular metabolic process, in Myocytes, Cardiac, Cell Line, Transformed (PMID 31220554)
- Quetiapine Fumarate results in increased necroptotic process, in Myocytes, Cardiac, Cell Line, Transformed (PMID 31220554)
